Reaction: UDP + Ganglioside GM1 = UDP-alpha-D-galactose + N-acetyl-beta-D-galactosaminyl-(1->4)-[alpha-N-acetylneuraminosyl-(2->3)]-beta-D-galactosyl-beta-D-glucosyl-(1<->1)-ceramide anion
Not balanced or not checked.

The same reaction in each source database:
- BiGG: H+ + UDP C9H11N2O12P2 + Ganglioside GM1 = UDPgalactose + N-acetyl-beta-D-galactosaminyl-(1->4)-[alpha-N-acetylneuraminosyl-(2->3)]-beta-D-galactosyl-beta-D-glucosyl-(11)-ceramide anion

Names: Beta-1,3-galactosyltransferase 4

Source identifiers: BiGG B3GALT42g_cho
MetaNetX MNXR142668
